STE4 (SGD:S000005738)
Organism: Saccharomyces cerevisiae S288C
Type: Gene Ontology causal activity model

Annotated activities:
- STE4 has G-protein alpha-subunit binding; input GPA1 [physical interaction: PMID 8417317]
- STE4 has G-protein gamma-subunit binding; input STE18 [physical interaction: PMID 8417317, PMID 8649369]
- STE4 acts in invasive growth in response to glucose limitation [mutant phenotype: PMID 15192700]
- STE4 acts in establishment of protein localization to plasma membrane (part of response to pheromone triggering conjugation with cellular fusion; input STE5) [mutant phenotype: PMID 9732267]
- STE4 acts in chemotropism [mutant phenotype: PMID 23613469]
- STE4 acts in chemotropism (part of response to pheromone triggering conjugation with cellular fusion) [mutant phenotype: PMID 10087263]
- STE4 acts in protein localization to mating projection tip (part of response to pheromone triggering conjugation with cellular fusion; input RHO1) [mutant phenotype: PMID 12660244]
- STE4 has protein binding; input AKR1 [physical interaction: PMID 8649369]
- STE4 has protein kinase binding; input STE20; part of response to pheromone triggering conjugation with cellular fusion [direct assay, physical interaction: PMID 9428767]
- STE4 has scaffold protein binding; input STE5 [physical interaction: PMID 7667635]
- STE4 has small GTPase binding; input RHO1 [mutant phenotype, physical interaction: PMID 12660244]
Other statements:
- STE4 (located in mating projection) [direct assay: PMID 11073983]
- STE4 (located in plasma membrane) [direct assay: PMID 8995254]
- STE4 (part of Cdc24p-Far1p-Gbetagamma complex) [direct assay: PMID 10087263]
- STE4 (part of Cdc24p-Far1p-Gbetagamma complex) [physical interaction: PMID 10087263]
- STE4 (part of G-protein beta/gamma-subunit complex) [direct assay: PMID 8417317]
- STE4 (part of G-protein beta/gamma-subunit complex) [direct assay: PMID 8995254]
- STE4 (part of G-protein beta/gamma-subunit complex) [genetic interaction: PMID 8417317]
- STE4 (part of G-protein beta/gamma-subunit complex) [physical interaction: PMID 8649369]
- STE4 (part of heterotrimeric G-protein complex) [direct assay: PMID 8995254]
- STE4 (part of heterotrimeric G-protein complex) [mutant phenotype: PMID 2105453]